EC 2.1.1.152: precorrin-6A synthase (deacetylating) (BRENDA)
Reaction: S-adenosyl-L-methionine + precorrin-5 + H2O = S-adenosyl-L-homocysteine + precorrin-6A + acetate
Class: Transferases > Transferring one-carbon groups > Methyltransferases
Synonyms: CobF, precorrin-6X synthase (deacetylating)
BRENDA pathways: vitamin B12 metabolism
KEGG pathways: Porphyrin metabolism
MetaCyc pathways: cob(II)yrinate a,c-diamide biosynthesis II (late cobalt incorporation)

Protein:
- Pseudomonas denitrificans (nom. rej.) [Roessner 1995, Debussche 1993, Warren 2002]

Natural substrates and products:
- S-adenosyl-L-methionine + precorrin-5 + H2O -> S-adenosyl-L-homocysteine + precorrin-6A + acetate; Pseudomonas denitrificans (nom. rej.), Pseudomonas denitrificans (nom. rej.) SC510 (RifT) [Debussche 1993]
- S-adenosyl-L-methionine + precorrin-5 + H2O -> S-adenosyl-L-homocysteine + precorrin-6A + acetate (enzyme is involved in synthesis of hydrogenobyrinic acid); Pseudomonas denitrificans (nom. rej.) [Roessner 1995]
- S-adenosyl-L-methionine + precorrin-5 + H2O -> S-adenosyl-L-homocysteine + precorrin-6A + acetate (the enzyme is involved in cobalamin biosynthesis, aerobic or late cobalt insertion pathway); Pseudomonas denitrificans (nom. rej.) [Warren 2002]

Substrates and products:
- S-adenosyl-L-methionine + precorrin-5 + H2O -> S-adenosyl-L-homocysteine + precorrin-6A + acetate; Pseudomonas denitrificans (nom. rej.) [Roessner 1995, Warren 2002]
- S-adenosyl-L-methionine + precorrin-5 + H2O -> S-adenosyl-L-homocysteine + precorrin-6x + acetate; Pseudomonas denitrificans (nom. rej.) [Debussche 1993]

Subunits:
- x * 31000, SDS-PAGE; Pseudomonas denitrificans (nom. rej.) [Debussche 1993]
- dimer (2 * 28944, calculation from nucleotide sequence); Pseudomonas denitrificans (nom. rej.) [Roessner 1995]
- dimer (2 * 30000, SDS-PAGE); Pseudomonas denitrificans (nom. rej.) [Roessner 1995]

Molecular weight:
- 28944 Da (2 * 28944, calculation from nucleotide sequence); Pseudomonas denitrificans (nom. rej.) [Roessner 1995]
- 30000 Da (2 * 30000, SDS-PAGE); Pseudomonas denitrificans (nom. rej.) [Roessner 1995]
- 31000 Da (x * 31000, SDS-PAGE); Pseudomonas denitrificans (nom. rej.) [Debussche 1993]

Cloning:
- expression in Escherichia coli; Pseudomonas denitrificans (nom. rej.) [Roessner 1995]

Names used:
- CobF; Pseudomonas denitrificans (nom. rej.) [Debussche 1993]
- precorrin-6X synthase (deacetylating); Pseudomonas denitrificans (nom. rej.) [Debussche 1993]

References:
[Roessner 1995] Roessner, C.A.; Spencer, J.B.; Ozaki, S.; Min, C.; Atshaves, B.P.; Nayar, P.; Anousis, N.; Stolowich, N.J.; Holderman, M.T.; Scott, A.I. Overexpression in Escherichia coli of 12 vitamin B12 biosynthetic enzymes (1995), Protein Expr. Purif., 6, 155-163.
[Debussche 1993] Debussche, L.; Thibaut, D.; Cameron, B.; Crouzet, J.; Blanche, F. Biosynthesis of the corrin macrocycle of coenzyme B12 in Pseudomonas denitrificans (1993), J. Bacteriol., 175, 7430-7440.
[Warren 2002] Warren, M.J.; Raux, E.; Schubert, H.L.; Escalante-Semerena, J.C. The biosynthesis of adenosylcobalamin (vitamin B12) (2002), Nat. Prod. Rep., 19, 390-412.